A mathematical model

Component interface
  values: Y2 = Y2_init nanomolar
  d(Y2)/dtime = V3 * Y1 / (K3 + Y1) + k4 * C - (V4 * Y2 / (K4 + Y2) + k3 * Y2 * Z2 + vd * Y2 / (KdP + Y2) + kd * Y2)

This is Limit cycle models for circadian rhythms based on transcriptional regulation in Drosophila and Neurospora (CellML model, repository biosimulations/biosimulations-physiome).

Publication: PMID 10643740

This is an import for the model "leloup_1999_1.1model.cellml". It is used to define a reoccuring structure within the model and may be used for multiple equations in the model. This file is known to run only in OpenCell in conjunction with the base file.
The original paper reference is cited below:
Limit Cycle Models for Circadian Rhythms Based on Transcriptional Regulation in Drosophila and Neurospora, Jean-Christophe Leloup, Didier Gonze, and Albert Goldbeter, 1999, Journal of Biological Rhythms, 14, 433-448. PubMed ID: 10643740